Triacylglycerol metabolism

Organism: multiple species (generic pathway)
Source: PANTHER Pathway P02782

Steps (the source gives no order; links and order are inferred where one step's product is used by another):

Reaction 1: State transition
Equation: ATP -> PPi + Cyclic-AMP
Catalysed by: Adrenaline Noradrenaline
Leads to: step 3, step 2

Reaction 2: State transition
Equation: Protein Kinase A + Cyclic-AMP -> Protein Kinase A {active}
Leads to: step 6

Reaction 3: State transition
Equation: Insulin + Cyclic-AMP -> 5'-AMP
Catalysed by: Phosphodiesterase

Reaction 4: Known transition omitted
Equation: Glucose -> Glycerol-3-P
Leads to: step 9

Reaction 5: State transition
Equation: Protein Kinase A -> Protein Kinase A {active}
Leads to: step 6

Reaction 6: State transition
Equation: Triacylglycerol lipase + ATP -> Triacylglycerol lipase {active} + ADP
Catalysed by: Protein Kinase A {active}
Where:
  Triacylglycerol lipase: family of Homo sapiens LIPC, LIPE; Caenorhabditis elegans hosl-1; Drosophila melanogaster Hsl; Macaca mulatta LIPE; Mus musculus Lipc, Lipe; Pan troglodytes LIPE; Rattus norvegicus Lipe, Lipc
Leads to: step 12, step 7

Reaction 7: State transition
Equation: Triacylglycerol lipase {active} -> Triacylglycerol lipase + Pi
Catalysed by: Phosphatase
Leads to: step 6

Reaction 8: State transition
Equation: Fatty acids + ATP + CoA-SH -> ATP + PPi + Fatty acyl-CoA
Catalysed by: Fatty acyl-CoA synthetase
Where:
  ATP + CoA-SH = ATP + PPi
Leads to: step 11, step 9

Reaction 9: State transition
Equation: Glycerol-3-P + Fatty acyl-CoA -> Phosphatidate + CoA-SH
Catalysed by: Glycerophosphate acyltransferase | Acylglycerophosphate acyltransferase
Leads to: step 10

Reaction 10: State transition
Equation: Phosphatidate + H2O -> Diacylglycerol + Pi
Catalysed by: Phosphotidate phosphohydrolase
Leads to: step 13, step 11

Reaction 11: State transition
Equation: Diacylglycerol + Fatty acyl-CoA -> Triacylglycerol + CoA-SH
Catalysed by: Diacylglycerol acyltransferase
Leads to: step 12

Reaction 12: State transition
Equation: Triacylglycerol + H2O -> Diacylglycerol + Fatty acid
Catalysed by: Triacylglycerol lipase {active}
Leads to: step 13, step 11

Reaction 13: State transition
Equation: Diacylglycerol + H2O -> Monoacylglycerol + Fatty acid
Catalysed by: Diacylglycerol lipase
Leads to: step 14

Reaction 14: State transition
Equation: H2O + Monoacylglycerol -> Fatty acid + Glycerol
Catalysed by: Monoacylglycerol lipase

Participating genes (2): LIPC, LIPE